# FA2H (Fatty acid 2-hydroxylase, Q7L5A8), Homo sapiens

Lipid metabolism enzyme curated in SwissLipids (SLP:000000328). Curated reactions: 3.

1. 2 [Fe(II)-cytochrome b5] + 2 H+ + O2 + octadecanoate => 2-hydroxyoctadecanoate + 2 [Fe(III)-cytochrome b5] + H2O (RHEA:39816)
2. 2 [Fe(II)-cytochrome b5] + docosanoate + 2 H+ + O2 => 2-hydroxydocosanoate + 2 [Fe(III)-cytochrome b5] + H2O (RHEA:39820)
3. 2 [Fe(II)-cytochrome b5] + 2 H+ + O2 + tetracosanoate => (R)-2-hydroxytetracosanoate + 2 [Fe(III)-cytochrome b5] + H2O (RHEA:38560)